Drug: Dexmecamylamine hydrochloride (USAN)
KEGG drug D10112

[Properties]
Formula: C11H21N. HCl
Exact mass: 203.1441
Mol weight: 203.75

[Efficacy]
Antidepressant, Nicotinic acetylcholine receptor alpha4/beta2 antagonist

[Targets]
CHRNA4/CHRNB2

[Pathways of the targets]
Neuroactive ligand-receptor interaction (hsa04080)
Cholinergic synapse (hsa04725)

[Classification]
Target-based classification of drugs > Ion channels > Ligand-gated ion channels > Acetylcholine (nicotinic) > CHRNA4/CHRNB2

[Comment]
Treatment of major depressive disorder
Chemical structure group: DG01378

[Cross-references]
CAS: 107596-30-5
PubChem: 135626830
LigandBox: D10112
